Emerging role of complement system in the induction of neuroinflammation in adenylosuccinate lyase deficiency disorder
Emerging role of complement system in the induction of neuroinflammation in adenylosuccinate lyase deficiency disorder. Albert Frank Magnusen, et al. Brain Behav Immun Health. 2025 Oct;48(NA). PMC12397872, F4

Activation of the alternative complement pathway in Adenylosuccinate lyase deficiency disorder

Automatic matches of the figure's words to Homo sapiens gene names (unchecked): C3, CFB, CFD, C5, ADSL
